4-hydroxyphenylpyruvate dioxygenase (Amir_4590, UniProt C6WLN0)

Organism: not recorded
Cofactors: Fe2+
EC: 1.13.11.27

Reactions catalysed
4-Hydroxyphenylpyruvic acid + Oxygen <=> L-4-Hydroxymandelate + Carbon dioxide